RBBP8: pathway-derived functional interactions
Reactome functional interaction network. Organism: Homo sapiens.

- RBBP8 acts on [catalysis] SPO11, TP53.
- RBBP8 inhibits (-) and is acted on by [activation, inhibition, shared input] NOTCH1.
- RBBP8 is acted on by [activation, same complex, shared input] ATM, ATR.
- RBBP8 is acted on by [activation, same complex] RBPJ.
- RBBP8 is acted on by [activation] CDK4.
- RBBP8 is acted on by [catalysis, same complex, shared input] BLM, RMI1, RMI2, TOP3A.
- RBBP8 is acted on by [catalysis] EME1, ERCC1, ERCC4, GEN1, MUS81, RTEL1, SIRT6, SLX1A, SLX4, SPIDR.
- RBBP8 is acted on by [expression control] E2F1.
- RBBP8 is functionally linked, without direction, to [same complex, same reaction, shared input] FIGNL1, FIRRM.
- RBBP8 is functionally linked, without direction, to [same complex, shared input] ATRIP, BARD1, BRCA1, BRIP1, CDK2, CHEK1, CLSPN, DNA2, EXO1, FEN1, HUS1, KAT5, LIG3, MRE11, NBN, PALB2, PARP1, POLQ, RAD1, RAD17, RAD50, RAD51, RAD51AP1, RAD51B, RAD51C, RAD51D, RAD9A, RAD9B, RFC2, RFC3, RFC4, RFC5, RHNO1, RPA1, RPA2, RPA3, SEM1, TIMELESS, TIPIN, TOPBP1, WRN, XRCC1, XRCC2, XRCC3.
- RBBP8 is functionally linked, without direction, to [same complex] CTBP1, KDM1A, SPEN.
- RBBP8 is functionally linked, without direction, to [same reaction] TREX2.
- RBBP8 is functionally linked, without direction, to [shared input] H2AX, MDC1, RNF8, TP53BP1.
- RBBP8 is inhibited by (-) [inhibition, same complex, shared input] BRCA2, RAD52.